Possible Homo sapiens genes, matched automatically to the figure's text: CD80, CTLA4, MTOR, HIF1A, PDK1, LDHA
Possible Mus musculus genes, matched automatically to the figure's text: Cd80, Ctla4, Mtor, Hif1a, Pdk1, Ldha

Caption: The interplay between immune checkpoint proteins and cellular metabolism. A. Immune checkpoint proteins can affect cellular metabolism and immune cell activation by 1) receptor/ligand ligation on cancer cells and immune cells, 2) nutrients competition, and 3) cancer cell produced metabolites. B. Impact of immune checkpoint proteins on glycolytic signaling pathway. These signaling processes can suppress the immune cells leading to escaping immune surveillance and consequently promote cancer progression.
Paper: Interplay Between Immune Checkpoint Proteins and Cellular Metabolism. Sangbin Lim, et al. Cancer Res. ;77(6):1245-1249. PMC5354977, F1
Pathway figure: Interplay between immune checkpoint proteins and cellular metabolism
